meromycolic acid (3R)-3-hydroxyacyl-[acyl-carrier protein] dehydratase HadAB
KEGG ortholog K27689
Symbol: hadAB
EC: 4.2.1.-

Reactions catalysed
Long-chain (3R)-3-hydroxyacyl-[acyl-carrier protein] <=> Long-chain trans-2-enoyl-[acyl-carrier protein] + H2O (R13260)
Very-long-chain (3R)-3-hydroxyacyl-[acyl-carrier protein] <=> Very-long-chain trans-2-enoyl-[acyl-carrier protein] + H2O (R13264)
Ultra-long-chain mono-unsaturated (3R)-3-hydroxyacyl-[acyl-carrier protein] <=> Ultra-long-chain mono-unsaturated trans-2-enoyl-[acyl-carrier protein] + H2O (R13268)

Pathways
Mycolic acid biosynthesis (map00074)
Metabolic pathways (map01100)
Biosynthesis of secondary metabolites (map01110)

Modules
Meromycolic acid biosynthesis, initiation and elongation FAS II (KasA) (M00885)

Functional classification
KEGG Orthology (KO) > Brite Hierarchies > Protein families: metabolism > Lipid biosynthesis proteins
Lipid biosynthesis proteins > Fatty acid synthase > Component type

Cross-references
COG: COG2030

References
Sacco E et al. The missing piece of the type II fatty acid synthase system from Mycobacterium tuberculosis. Proc Natl Acad Sci U S A 104:14628-33 (2007) PMID:17804795
